Pathway: phosphatidylethanolamine biosynthesis
Organism: Salmonella paratyphi C (strain RKS4594)

Class: Phospholipid metabolism

Sub-pathway: phosphatidylethanolamine from CDP-diacylglycerol
Step 2 of 2: Phosphatidylserine decarboxylase proenzyme, gene psd (SPC_4498), UniProt C0Q6C0, EC 4.1.1.65
  a 1,2-diacyl-sn-glycero-3-phospho-L-serine + H(+) = a 1,2-diacyl-sn-glycero-3-phosphoethanolamine + CO2 [RHEA:20828]
  Cofactors: pyruvate
  Location: Cell membrane; Peripheral membrane protein
  Evidence for the pathway: by sequence model
